Automatic matches of the figure's words to Homo sapiens gene names (unchecked): ST2, VEGFA, CCL5, IRS2, PFKFB3, CCL2, BCR, ABR, PDGFB, CCR2, STAT3, PTEN, STAT1, IL1R1, HMOX1, CTBP1, CX3CR1, CX3CL1

Caption: Pathogenic roles of IMs in HAPH. In HAPH, IMs exhibit metabolic reprogramming and phenotypic shaping. The hypoxic environment promotes its transformation to a pro-inflammatory and pro-fibrotic state, manifested as the continuous release of inflammatory factors, proliferation factors and vasoactive molecules, which are involved in the changes of proliferation, migration and contraction functions of PASMCs. Meanwhile, IMs synergically regulate vasoconstriction, matrix remodeling, inflammatory cascade reactions and immune cell recruitment through interactions with various cells such as PAECs, platelets, monocytes and fibroblasts. Furthermore, IMs play a core role in metabolic reprogramming (such as enhanced glycolysis) and the activation of pro-fibrotic pathways
Paper: From nanotechnology to immunomodulation: emerging strategies targeting macrophages in high altitude pulmonary hypertension. Yi Zhu, et al. J Nanobiotechnology. 2026;24(NA). PMC13173832, F3
Pathway figure: Pathogenic roles of IMs in HAPH
